Regulon: YwzG regulon
Species: Streptococcus suis 05ZYH33
Database: RegPrecise 3
Biological process: Transport
Regulator family: PadR
Regulator locus tag: SSU05_1131, SSU05_0264
Regulog: YwzG - Streptococcaceae
Regulator type: Transcription factor
Regulation mode: repressor
Size: 7 genes in 2 operons
Method: comparative genomics reconstruction; positions are relative to the first gene's start codon

Regulated operons:
Operon ywzG-SSU05_1132-lp_3217-lp_3218
  Site: TATATAAAAATTTTATATA at -94 (score 7.1)
  ywzG (SSU05_1131): Predicted transcriptional regulator, PadR family
  SSU05_1132: Predicted membrane protein
  lp_3217 (SSU05_1133): Predicted integral membrane protein
  lp_3218 (SSU05_1134): Conserved hypothetical protein
Operon ywzG-lp_3217-lp_3218
  Site: TATAGAAAAATTTGATATA at -11 (score 6.1)
  ywzG (SSU05_0264): Predicted transcriptional regulator, PadR family
  lp_3217 (SSU05_0263): Predicted integral membrane protein
  lp_3218 (SSU05_0262): Conserved hypothetical protein
